Relations of Homo sapiens H2BW3P in Comparative Toxicogenomics Database, through Pathway Commons

H2BW3P is affected by S-(1,2-dichlorovinyl)-L-cysteine [PMID 35811015].